Organism: Shigella dysenteriae serotype 1 (strain Sd197)

Member: 8-amino-7-oxononanoate synthase, gene bioF (SDY_0830), UniProt Q32I45, EC 2.3.1.47
  6-carboxyhexanoyl-[ACP] + L-alanine + H(+) = (8S)-8-amino-7-oxononanoate + holo-[ACP] + CO2 [RHEA:42288]
  Cofactors: pyridoxal 5'-phosphate
  Function: Catalyzes the decarboxylative condensation of pimeloyl-[acyl-carrier protein] and L-alanine to produce 8-amino-7-oxononanoate (AON), [acyl-carrier protein], and carbon dioxide.
  Evidence for the pathway: by sequence model
Member: Pimeloyl-[acyl-carrier protein] methyl ester esterase, gene bioH (SDY_3663), UniProt Q32AM6, EC 3.1.1.85
  6-carboxyhexanoyl-[ACP] methyl ester + H2O = 6-carboxyhexanoyl-[ACP] + methanol + H(+) [RHEA:42700]
  Location: Cytoplasm
  Evidence for the pathway: by sequence model

Sub-pathway: biotin from 7,8-diaminononanoate
Step 2 of 2: Biotin synthase, gene bioB (SDY_0831), UniProt Q32I44, EC 2.8.1.6
  (4R,5S)-dethiobiotin + (sulfur carrier)-SH + 2 reduced [2Fe-2S]-[ferredoxin] + 2 S-adenosyl-L-methionine = (sulfur carrier)-H + biotin + 2 5'-deoxyadenosine + 2 L-methionine + 2 oxidized [2Fe-2S]-[ferredoxin] [RHEA:22060]
  Cofactors: [4Fe-4S] cluster, [2Fe-2S] cluster
  Evidence for the pathway: by sequence model

Pathway: biotin biosynthesis (cofactor biosynthesis) in Shigella dysenteriae serotype 1 (strain Sd197).
